Compound: 2-Methoxyestrone 3-sulfate
KEGG compound C08358

## Properties
- Formula: C19H24O6S
- Exact mass: 380.1294
- Mol weight: 380.46

## Reactions
- 3'-Phosphoadenylyl sulfate + 2-Methoxyestrone <=> Adenosine 3',5'-bisphosphate + 2-Methoxyestrone 3-sulfate (R00536, EC 2.8.2.15)

## Pathways
- Steroid hormone biosynthesis (map00140)

## Classification
- Lipids > ST  Sterol lipids > ST02 Steroids > ST0201 C18 steroids (estrogens) and derivatives
- Lipids > ST  Sterol lipids > ST05 Steroid conjugates > ST0502 Sulfates

## Cross-references
- PubChem: 10555
- ChEBI: 1191
- LIPIDMAPS: LMST05020006
- J-GLOBAL: J2.765.944F
